Pathway: N(7)-methylguanine-tRNA biosynthesis
Organism: Streptococcus agalactiae serotype V (strain ATCC BAA-611 / 2603 V/R)

Class: tRNA modification

Member: tRNA (guanine-N(7)-)-methyltransferase, gene trmB (SAG0376), UniProt P67503, EC 2.1.1.33
  guanosine(46) in tRNA + S-adenosyl-L-methionine = N(7)-methylguanosine(46) in tRNA + S-adenosyl-L-homocysteine [RHEA:42708]
  Evidence for the pathway: by sequence model
